EC 1.13.11.69: carlactone synthase

Reaction catalysed:
- 9-cis-10'-apo-beta-carotenal + 2 O2 = (2E,4E,6E)-7-hydroxy-4-methylhepta-2,4,6-trienal + (11R)-carlactone
Comments:
- The enzyme participates in a pathway leading to biosynthesis of strigolactones, plant hormones involved in promotion of symbiotic associations known as arbuscular mycorrhiza.
- Also catalyzes EC 1.13.11.70, but 10-fold slower.
Class: Oxidoreductases (EC 1.-.-.-) > Acting on single donors with incorporation of molecular oxygen (oxygenases). The oxygen incorporated need not be derived from O2 (EC 1.13.-.-) > With incorporation of two atoms of oxygen (EC 1.13.11.-)
Rhea reactions: 9-cis-10'-apo-beta-carotenal + 2 O2 = (2E,4E,6E)-7-hydroxy-4-methylhepta-2,4,6-trienal + (11R)-carlactone (RHEA:34403)
Cofactors recorded on its proteins: Fe(2+) (2)

Swiss-Prot proteins (2 in 2 organisms):
- Arabidopsis thaliana (Mouse-ear cress): CCD8 (Q8VY26)
- Oryza sativa subsp. japonica (Rice): CCD8B (Q8LIY8)
